an L-amino acyl-L-cysteinyl dipeptide residue (cpd38716) in ModelSEED biochemistry

formula C5H8N2O2R3S, charge 1; SMILES *[NH2+][C@@H](*)C(=O)N[C@@H](CS)C(*)=O

Synonyms: a [protein]-(L-amino acyl-L-cysteine)

MetaCyc Protein-L-amino-acid-L-cysteine; ChEBI 145821

Consumed in:
- ATP + an L-amino acyl-L-cysteinyl dipeptide residue <=> ADP + Phosphate + H+ + (1S,4R)-2-(C-substituted-aminomethyl)-4-acyl-2-thiazoline residue (rxn57844)
- ATP + an L-amino acyl-L-cysteinyl dipeptide residue <=> PPi + AMP + H+ + (1S,4R)-2-(C-substituted-aminomethyl)-4-acyl-2-thiazoline residue (rxn59515)